# CG31089, CG31089 gene product from transcript CG31089-RA (Drosophila melanogaster)

Lipid-related gene in the LIPID MAPS Proteome Database (LMP009022). Gene ID 43135. UniProt Q9VBK6.

Synonyms: CG5990; Dmel\CG31089
Map Location: 96F7-96F7
Similarity: Belongs to the AB hydrolase superfamily. Lipase family.
GO function: hydrolase activity, acting on ester bonds (IEA)
GO process: lipid catabolic process (IEA)
Domains: Alpha/Beta hydrolase fold; Alpha/beta hydrolase fold-1; Lipase, eukaryotic; Partial AB-hydrolase lipase domain